Enzyme: elisabethatriene synthase
EC 4.2.3.41
Class: Lyases > Carbon-oxygen lyases > Acting on phosphates
Systematic name: geranylgeranyl-diphosphate diphosphate-lyase (elisabethatriene-forming)
Also called: elisabethatriene cyclase

## Reaction
  geranylgeranyl diphosphate = elisabethatriene + diphosphate

## Reactions in KEGG
  Geranylgeranyl diphosphate <=> Elisabethatriene + Diphosphate (R09685)

## Substrates
  geranylgeranyl diphosphate

## Products
  elisabethatriene; diphosphate

## Comment
  Requires Mg2+ or less efficiently Mn2+. The enzyme is also able to use farnesyl diphosphate and geranyl diphosphate.

## History
  EC 4.2.3.41 created 2009

## References
  Kohl AC and Kerr RG. Identification and characterization of the pseudopterosin diterpene cyclase, elisabethatriene synthase, from the marine gorgonian, Pseudopterogorgia elisabethae. Arch Biochem Biophys 424:97-104 (2004) PMID:15019841
  Bruck TB and Kerr RG. Purification and kinetic properties of elisabethatriene synthase from the coral Pseudopterogorgia elisabethae. Comp Biochem Physiol B Biochem Mol Biol 143:269-78 (2006) PMID:16423548
